Tinagl1 (MGI:MGI:2137617)
Organism: Mus musculus
Type: Gene Ontology causal activity model

Annotated activities:
- Tinagl1 has laminin binding; input Lama1 [PMID 19587330]
Other statements:
- Tinagl1 (located in cytoplasm) [PMID 19587330]